Caption: The ubiquitin-proteasome pathway. The ubiquitination of target proteins is mediated by Ub-activating (E1), Ub-conjugating (E2), and Ub-ligating (E3) enzymes. Substrate proteins tagged with a multiple-ubiquitin chain are degraded by a large 2000-kD protease complex called the 26S proteasome which is composed of a 20S catalytic core and two 19S caps.
Paper: The Ubiquitin-Proteasome System as a Prospective Molecular Target for Cancer Treatment and Prevention. Di Chen, et al. Curr Protein Pept Sci. ;11(6):459-470. PMC3306609, F1
Pathway figure: The ubiquitin-proteasome pathway
